propentofylline
organism not stated, Comparative Toxicogenomics Database, MeSH C032114

Propentofylline results in decreased activity of protein:
- SLC29A1 (PMID 23437309)
